Reaction: O2 + Cholesterol <-> H2O2 + Cholest-4-en-3-one (SABIO-RK)
Pathways: Microbial metabolism in diverse environments; Primary bile acid biosynthesis; Steroid degradation
KEGG Reaction: R01459